L-glutamate gamma-semialdehyde dehydrogenase
Rhea reaction RHEA:30235

Enzyme classification: EC 1.2.1.88, L-glutamate gamma-semialdehyde dehydrogenase
Equation: L-glutamate 5-semialdehyde + NAD(+) + H2O = L-glutamate + NADH + 2 H(+)
Left side:
- L-glutamate 5-semialdehyde [L-glutamic 5-semialdehyde zwitterion]: CHEBI:58066; formula C5H9NO3, charge 0; SMILES [NH3+][C@@H](CCC=O)C(=O)[O-]
- NAD(+) [NAD(1−)]: CHEBI:57540; formula C21H26N7O14P2, charge -1; SMILES NC(=O)c1ccc[n+]([C@@H]2O[C@H](COP(=O)([O-])OP(=O)([O-])OC[C@H]3O[C@@H](n4cnc5c(N)ncnc54)[C@H](O)[C@@H]3O)[C@@H](O)[C@H]2O)c1
- H2O [water]: CHEBI:15377; formula H2O, charge 0; SMILES O
Right side:
- L-glutamate [L-glutamate(1−)]: CHEBI:29985; formula C5H8NO4, charge -1; SMILES [NH3+][C@@H](CCC(=O)[O-])C(=O)[O-]
- NADH [NADH(2−)]: CHEBI:57945; formula C21H27N7O14P2, charge -2; SMILES NC(=O)C1=CN([C@@H]2O[C@H](COP(=O)([O-])OP(=O)([O-])OC[C@H]3O[C@@H](n4cnc5c(N)ncnc54)[C@H](O)[C@@H]3O)[C@@H](O)[C@H]2O)C=CC1
- 2 x H(+) [hydron]: CHEBI:15378; formula H, charge 1; SMILES [H+]
Reaction SMILES (left to right): [H]C(=O)CC[C@H]([NH3+])C(=O)[O-].NC(=O)C1=CC=C[N+]([C@@H]2O[C@H](COP(=O)([O-])OP(=O)([O-])OC[C@H]3O[C@@H](N4C=NC5=C4N=CN=C5N)[C@H](O)[C@@H]3O)[C@@H](O)[C@H]2O)=C1.[H]O[H]>>[NH3+][C@@H](CCC(=O)[O-])C(=O)[O-].NC(=O)C1=CN([C@@H]2O[C@H](COP(=O)([O-])OP(=O)([O-])OC[C@H]3O[C@@H](N4C=NC5=C4N=CN=C5N)[C@H](O)[C@@H]3O)[C@@H](O)[C@H]2O)C=CC1.[H+].[H+]
Status: approved, chemically balanced.
Gene Ontology function: GO:0003842 L-glutamate gamma-semialdehyde dehydrogenase (NAD+) activity
Cross-references: Reactome R-HSA-70679.6; EcoCyc RXN-14116; MetaCyc RXN-14116; KEGG R00245
Comment: RHEA:30235 part of RHEA:16417 RHEA:30235 part of RHEA:24882
Specific form of: an aldehyde + NAD(+) + H2O = a carboxylate + NADH + 2 H(+) (RHEA:16185)

Enzymes curated in Swiss-Prot (61 proteins, 59 organisms):
- Escherichia coli (strain K12): putA, Bifunctional protein PutA (P09546; experimental; PMID:1618807)
- Homo sapiens (Human): ALDH4A1, Delta-1-pyrroline-5-carboxylate dehydrogenase, mitochondrial (P30038; experimental; PMID:22516612)
- Salmonella typhimurium (strain LT2 / SGSC1412 / ATCC 700720): putA, Bifunctional protein PutA (P10503; experimental; PMID:6270100)
- Staphylococcus aureus (strain NCTC 8325 / PS 47): rocA, 1-pyrroline-5-carboxylate dehydrogenase (Q2FV67; experimental; PMID:37381655)
- Verticillium dahliae (strain VdLs.17 / ATCC MYA-4575 / FGSC 10137) (Verticillium wilt): P5CDH, Delta-1-pyrroline-5-carboxylate dehydrogenase, mitochondrial (G2WYX6; experimental; PMID:39113834)
- Agaricus bisporus (White button mushroom): pruA, Delta-1-pyrroline-5-carboxylate dehydrogenase (P78568)
- Anoxybacillus flavithermus (strain DSM 21510 / WK1): rocA, 1-pyrroline-5-carboxylate dehydrogenase (B7GFV3; by sequence model)
- Aspergillus nidulans (strain FGSC A4 / ATCC 38163 / CBS 112.46 / NRRL 194 / M139) (Emericella nidulans): prnC, Delta-1-pyrroline-5-carboxylate dehydrogenase, mitochondrial (Q9P8I0)
- Bacillus anthracis: rocA, 1-pyrroline-5-carboxylate dehydrogenase (Q81ZF8; by sequence model)
- Bacillus anthracis (strain A0248): rocA, 1-pyrroline-5-carboxylate dehydrogenase (C3PBP4; by sequence model)
- Bacillus anthracis (strain CDC 684 / NRRL 3495): rocA, 1-pyrroline-5-carboxylate dehydrogenase (C3L546; by sequence model)
- Bacillus cereus (strain 03BB102): rocA, 1-pyrroline-5-carboxylate dehydrogenase (C1EV77; by sequence model)
- Bacillus cereus (strain AH187): rocA, 1-pyrroline-5-carboxylate dehydrogenase (B7HSW8; by sequence model)
- Bacillus cereus (strain AH820): rocA, 1-pyrroline-5-carboxylate dehydrogenase (B7JM99; by sequence model)
- Bacillus cereus (strain ATCC 10987 / NRS 248): rocA, 1-pyrroline-5-carboxylate dehydrogenase (P62028; by sequence model)
- Bacillus cereus (strain ATCC 14579 / DSM 31 / CCUG 7414 / JCM 2152 / NBRC 15305 / NCIMB 9373 / NCTC 2599 / NRRL B-3711): rocA, 1-pyrroline-5-carboxylate dehydrogenase (Q81IP0; by sequence model)
- Bacillus cereus (strain B4264): rocA, 1-pyrroline-5-carboxylate dehydrogenase (B7H4V1; by sequence model)
- Bacillus cereus (strain G9842): rocA, 1-pyrroline-5-carboxylate dehydrogenase (B7IUW8; by sequence model)
- Bacillus cereus (strain Q1): rocA, 1-pyrroline-5-carboxylate dehydrogenase (B9J1L9; by sequence model)
- Bacillus cereus (strain ZK / E33L): rocA, 1-pyrroline-5-carboxylate dehydrogenase (Q63GS0; by sequence model)
- Bacillus cytotoxicus (strain DSM 22905 / CIP 110041 / 391-98 / NVH 391-98): rocA, 1-pyrroline-5-carboxylate dehydrogenase (A7GKJ4; by sequence model)
- Bacillus licheniformis (strain ATCC 14580 / DSM 13 / JCM 2505 / CCUG 7422 / NBRC 12200 / NCIMB 9375 / NCTC 10341 / NRRL NRS-1264 / Gibson 46): rocA, 1-pyrroline-5-carboxylate dehydrogenase (Q65NN2; curator inference; PMID:30229325)
- Bacillus mycoides (strain KBAB4) (Bacillus weihenstephanensis): rocA, 1-pyrroline-5-carboxylate dehydrogenase (A9VRG6; by sequence model)
- Bacillus pumilus (strain SAFR-032): rocA, 1-pyrroline-5-carboxylate dehydrogenase (A8F9T1; by sequence model)
- Bacillus subtilis (strain 168): rocA, 1-pyrroline-5-carboxylate dehydrogenase (P39634); putC, 1-pyrroline-5-carboxylate dehydrogenase 2 (P94391; by sequence model)
- Bacillus thuringiensis (strain Al Hakam): rocA, 1-pyrroline-5-carboxylate dehydrogenase (A0R909; by sequence model)
- Bacillus thuringiensis subsp. konkukian (strain 97-27): rocA, 1-pyrroline-5-carboxylate dehydrogenase (Q6HP91; by sequence model)
- Bos taurus (Bovine): ALDH4A1, Delta-1-pyrroline-5-carboxylate dehydrogenase, mitochondrial (A7YWE4)
- Danio rerio (Zebrafish) (Brachydanio rerio): aldh4a1, Delta-1-pyrroline-5-carboxylate dehydrogenase, mitochondrial (Q7SY23)
- Dictyostelium discoideum (Social amoeba): DDB_G0283293, Delta-1-pyrroline-5-carboxylate dehydrogenase, mitochondrial (Q54RA2)
- Geobacillus kaustophilus (strain HTA426): rocA, 1-pyrroline-5-carboxylate dehydrogenase (Q5L3K8; by sequence model)
- Geobacillus sp. (strain WCH70): rocA, 1-pyrroline-5-carboxylate dehydrogenase (C5D4J5; by sequence model)
- Geobacillus thermodenitrificans (strain NG80-2): rocA, 1-pyrroline-5-carboxylate dehydrogenase (A4IJP9; by sequence model)
- Halalkalibacterium halodurans (strain ATCC BAA-125 / DSM 18197 / FERM 7344 / JCM 9153 / C-125) (Bacillus halodurans): rocA2, 1-pyrroline-5-carboxylate dehydrogenase 2 (Q9K5Z5; by similarity); rocA1, 1-pyrroline-5-carboxylate dehydrogenase 1 (Q9K9B2; by similarity)
- Klebsiella aerogenes (Enterobacter aerogenes): putA, Bifunctional protein PutA (O52485; by similarity)
- Klebsiella pneumoniae: putA, Bifunctional protein PutA (P23725; by similarity)
- Mus musculus (Mouse): Aldh4a1, Delta-1-pyrroline-5-carboxylate dehydrogenase, mitochondrial (Q8CHT0)
- Oceanobacillus iheyensis (strain DSM 14371 / CIP 107618 / JCM 11309 / KCTC 3954 / HTE831): rocA, 1-pyrroline-5-carboxylate dehydrogenase (Q8ERF4; by sequence model)
- Rattus norvegicus (Rat): Aldh4a1, Delta-1-pyrroline-5-carboxylate dehydrogenase, mitochondrial (P0C2X9)
- Rhizobium meliloti (Ensifer meliloti) (Sinorhizobium meliloti): putA, Bifunctional protein PutA (P95629; by similarity)
- Saccharomyces cerevisiae (strain ATCC 204508 / S288c) (Baker's yeast): PUT2, Delta-1-pyrroline-5-carboxylate dehydrogenase, mitochondrial (P07275)
- Schizosaccharomyces pombe (strain 972 / ATCC 24843) (Fission yeast): SPBC24C6.04, Probable delta-1-pyrroline-5-carboxylate dehydrogenase (O74766)
- Staphylococcus aureus (strain COL): rocA, 1-pyrroline-5-carboxylate dehydrogenase (Q5HCZ6; by sequence model)
- Staphylococcus aureus (strain JH1): rocA, 1-pyrroline-5-carboxylate dehydrogenase (A6U4T5; by sequence model)
- Staphylococcus aureus (strain JH9): rocA, 1-pyrroline-5-carboxylate dehydrogenase (A5IVY0; by sequence model)
- Staphylococcus aureus (strain MRSA252): rocA, 1-pyrroline-5-carboxylate dehydrogenase (Q6GDP4; by sequence model)
- Staphylococcus aureus (strain MSSA476): rocA, 1-pyrroline-5-carboxylate dehydrogenase (Q6G6C0; by sequence model)
- Staphylococcus aureus (strain MW2): rocA, 1-pyrroline-5-carboxylate dehydrogenase (Q8NUR2; by sequence model)
- Staphylococcus aureus (strain Mu3 / ATCC 700698): rocA, 1-pyrroline-5-carboxylate dehydrogenase (A7X6R7; by sequence model)
- Staphylococcus aureus (strain Mu50 / ATCC 700699): rocA, 1-pyrroline-5-carboxylate dehydrogenase (P63939; by sequence model)
- Staphylococcus aureus (strain N315): rocA, 1-pyrroline-5-carboxylate dehydrogenase (P99076; by sequence model)
- Staphylococcus aureus (strain Newman): rocA, 1-pyrroline-5-carboxylate dehydrogenase (A6QK44; by sequence model)
- Staphylococcus aureus (strain USA300 / TCH1516): rocA, 1-pyrroline-5-carboxylate dehydrogenase (A8Z3F5; by sequence model)
- Staphylococcus aureus (strain USA300): rocA, 1-pyrroline-5-carboxylate dehydrogenase (Q2FDV3; by sequence model)
- Staphylococcus aureus (strain bovine RF122 / ET3-1): rocA, 1-pyrroline-5-carboxylate dehydrogenase (Q2YWA6; by sequence model)
- Staphylococcus epidermidis (strain ATCC 12228 / FDA PCI 1200): rocA, 1-pyrroline-5-carboxylate dehydrogenase (Q8CN04; by sequence model)
- Staphylococcus epidermidis (strain ATCC 35984 / DSM 28319 / BCRC 17069 / CCUG 31568 / BM 3577 / RP62A): rocA, 1-pyrroline-5-carboxylate dehydrogenase (Q5HL59; by sequence model)
- Staphylococcus haemolyticus (strain JCSC1435): rocA, 1-pyrroline-5-carboxylate dehydrogenase (Q4L966; by sequence model)
- Staphylococcus saprophyticus subsp. saprophyticus (strain ATCC 15305 / DSM 20229 / NCIMB 8711 / NCTC 7292 / S-41): rocA, 1-pyrroline-5-carboxylate dehydrogenase (Q4A0E7; by sequence model)

Literature: PMID:1618807, PMID:12223682, PMID:17554163, PMID:13681370
